MNXR106180: Resistance-Nodulation-Cell Division (RND)

Reaction: hydrogencarbonate [side 1] + prostaglandin D3 [side 2] + S-glutathionyl-ethacrynic-acid [side 1] = hydrogencarbonate [side 2] + prostaglandin D3 [side 1] + S-glutathionyl-ethacrynic-acid [side 2]
Mass and charge balanced. Transport between compartments.
EC numbers: 2.A.60.1.5

The same reaction in each source database:
- BiGG r2283 (Resistance-Nodulation-Cell Division (RND)): Bicarbonate [extracellular] + S-glutathionyl-ethacrynic-acid [extracellular] + Prostaglandin-d3 [cytosol] = Bicarbonate [cytosol] + S-glutathionyl-ethacrynic-acid [cytosol] + Prostaglandin-d3 [extracellular]
